PIGO, phosphatidylinositol glycan anchor biosynthesis, class O (Macaca mulatta)

Lipid-related gene in the LIPID MAPS Proteome Database (LMP014549). Gene ID 698588. UniProt F7H2K2.

Alternate names: phosphatidylinositol glycan anchor biosynthesis, class O;
Map Location: chromosome:15
KEGG pathways: Glycosylphosphatidylinositol(GPI)-anchor biosynthesis; Metabolic pathways
GO function: catalytic activity (IEA)
GO component: membrane (IEA)
Domains: Alkaline phosphatase-like, alpha/beta/alpha; Alkaline-phosphatase-like, core domain; Type I phosphodiesterase/nucleotide pyrophosphatase/phosphate transferase